Flrt3 (MGI:MGI:1918686)
Organism: Mus musculus
Type: Gene Ontology causal activity model

Annotated activities:
- Flrt3 has chemorepellent activity; occurs in hippocampus; occurs in neuron [direct assay: PMID 21673655]
- Flrt3 acts causally upstream of or within axon guidance [sequence orthology: PMID 21673655]
- Flrt3 has protein binding; input Unc5b [physical interaction: PMID 21673655]
Other statements:
- Flrt3 (located in extracellular region) [direct assay: PMID 21673655]